Pathway figure: Hsp90 in Candida albicans morphogenesis and virulence
Paper: Roles of Hsp90 in Candida albicans morphogenesis and virulence. Nicole Robbins, et al. Curr Opin Microbiol. ;75:102351-102351. PMC11016340, F1
Candidate Homo sapiens genes, from OCR of the figure and alias matching: CAMP

Caption: Hsp90 governs C. albicans filamentation through complex signal transduction networks. The Ras1–cAMP–PKA signaling cascade is a core signal transduction pathway that regulates C. albicans filamentous growth. Hsp90 and its cochaperone Sgt1 exert repressive effects on the adenylate cyclase Cyr1. Upon compromise of Hsp90 function, Cyr1 is activated to produce cAMP, which activates PKA to signal through downstream transcription factors that remain to be identified. The Rho1–Pkc1 cell wall integrity pathway acts as a key modulator of cell wall integrity through activation of a mitogen-activated protein kinase (MAPK) cascade that terminates with Mkc1. Hsp90 along with its cochaperone Cdc37 interacts with Pkc1, as well as the other components of the MAPK cascade. Pkc1 regulates C. albicans filamentation by regulating Cyr1 function, as well as through Cyr1-independent mechanisms.
